Organism: Mus musculus
Assembly: Homodimer

Components:
2'-3'-cGAMP (CHEBI:75947), 1 copy
Sting1 (Stimulator of interferon genes protein, UniProt Q3TBT3), 2 copies

PDB structures: 4LOk, 4loj
Evidence: physical interaction evidence used in manual assertion (ECO:0000353); intact:EBI-8795328

Complex: Sting complex
Complex Portal accession: CPX-2128
Also called: Sting complex; Stimulator of interferon genes protein homodimer

Central player in the innate immune response to nucleic acids, particularly cytosolic dsDNA from bacteria and viruses and mitochondrial damage. cyclic GMP-AMP (cGAMP) synthase acts as a cytosolic DNA sensor and, in response to nucleic acid binding, synthesizes one specific isomer of cGAMP, an endogenous second messenger that activates the type I IFN pathway. Binding of this isomer (CHEBI:75947) to STING activates a cascade of events whereby STING recruits and activates I-kappa-B kinase and TANK-binding kinase which, following their phosphorylation, activate nuclear transcription factor kappa-B and interferon regulatory factor 3, respectively. These activated proteins translocate to the nucleus to induce transcription of the genes encoding type I IFN and cytokines for promoting intercellular host immune defence.

Properties: The dimerisation region and co-factor binding site overlap.

Gene Ontology: STING complex (GO:1990231); innate immune response (GO:0045087); activation of innate immune response (GO:0002218); positive regulation of type I interferon-mediated signaling pathway (GO:0060340); defense response to virus (GO:0051607); cyclic-GMP-AMP binding (GO:0061507)